Paper: PMC7498633
Pathway figure: Regular moderate aerobic exercise improves high-fat diet-induced nonalcoholic fatty liver disease via monoacylglycerol O-acyltransferase 1 pathway suppression
